Category: Intercrine alpha (chemokine CxC)
Organism: Homo sapiens
Source: UniProt family, family

Members (17):
- CXCL1, CXCL10, CXCL11, CXCL12, CXCL13, CXCL14, CXCL16, CXCL17, CXCL2, CXCL3, CXCL5, CXCL6, CXCL8, CXCL9, PF4, PF4V1, PPBP